Construction of the auxin signalling regulatory network
Small RNAs as important regulators for the hybrid vigour of super-hybrid rice. Lei Zhang, et al. J Exp Bot. 2014 Nov;65(20):5989-6002. PMC4203131, F7

Construction of the auxin signalling regulatory network. DES and their target genes were used for direct interaction analysis by Pathway Studio 9.0. Upregulated, downregulated and unchanged sRNAs and targets in hybrid rice were represented with red, green and purple, respectively. TAS3, trans-acting siRNA 3; ARF2, auxin response factor 2; ARF3, auxin response factor 3; ARF6, auxin response factor 6; ARF8, auxin response factor 8; NAC1, NAM/ATAF/CUC 1; PHV, PHAVOLUTA; REV, REVOLUTA.

Possible Homo sapiens genes, matched automatically to the figure's text: ARF6, ARF3
